Oxaliplatin–DNA adducts block cell growth in oxaliplatin-sensitive cells
Multi-Pathway Study for Oxaliplatin Resistance Reduction. Tong Ye, et al. Curr Issues Mol Biol. 2025 Mar;47(3). PMC11941373, F6

(A) Oxaliplatin–DNA adducts block cell growth in oxaliplatin-sensitive cells. (B) Hyperactivation of the PI3K/AKT signaling pathway. (C) Mechanism of overcoming oxaliplatin resistance by inhibition of autophagy. Created using BioGDP.com [35]

Text mining of the figure suggests these Homo sapiens genes: TP53, TP63, TP73, WARS1, PIK3CA, PIK3CB, PIK3CD, PIK3CG, PIK3R3, PIK3R4, PIK3R5, PIK3R6, PIK3R1, PIK3R2, AKT1, AKT2, AKT3, BCL2, PRKAA1, PRKAA2, PRKAB1, PRKAB2, PRKAG1, PRKAG2, PRKAG3, MTOR
